Inactivation of DNA–Dependent Protein Kinase Promotes Heat–Induced Apoptosis Independently of Heat–Shock Protein Induction in Human Cancer Cell Lines
Inactivation of DNA–Dependent Protein Kinase Promotes Heat–Induced Apoptosis Independently of Heat–Shock Protein Induction in Human Cancer Cell Lines. Seisuke Okazawa, et al. PLoS One. 2013;8(3):e58325. PMC3594312, F5

(a) Up-regulated genes in heat-exposed siLuc-transfected cells (Group 2 in Fig. 3A). This group comprises anti-apoptotic genes such as NFκB pathway related genes, AHR and NR1D1; (b) Up-regulated genes in heat-exposed siDNA-PKcs-transfected cells (Group 3 in Fig. 3A). This group comprises pro-apoptotic genes that are normally inhibited by DNA-PK activity such as EGR2, KLF4 and ATF4.

Candidate Homo sapiens genes, from OCR of the figure and alias matching: NR1D1, IRF1, RIPK2, AHR, KLHL27, TRAF2, BIRC3, TRAF3IP2, TRAF6, BMPR1B, SERPINE1, TNFRSF10B, CYCS, SOCS1, PLAUR, EGR2, SLC1A3, KLF4, APP, JUND, VEGFA, ATF4
